Organism: Homo sapiens
Source: HGNC, mainclass

Members (12):
1. ACTR10, ACTR1A, CAPZA1, CAPZA2, CAPZA3, CAPZB, DCTN1, DCTN2, DCTN3, DCTN4, DCTN5, DCTN6

Category: Dynactin subunits